Reaction: 5alpha-pregnane-3alpha,20alpha-diol:NADP+ 20-oxidoreductase
KEGG reaction R08959

Equation:
5alpha-Pregnane-3alpha,20alpha-diol + NADP+ <=> Allopregnanolone + NADPH + H+

Compounds:
NADPH (C00005, C21H30N7O17P3)
NADP+ (C00006, C21H29N7O17P3)
H+ (C00080, H)
Allopregnanolone (C13712, C21H34O2)
5alpha-Pregnane-3alpha,20alpha-diol (C18042, C21H36O2)

Substrate-product pairs:
NADPH / NADP+ (RC00001)
Allopregnanolone / 5alpha-Pregnane-3alpha,20alpha-diol (RC00139)

Pathways:
Steroid hormone biosynthesis (map00140)
Metabolic pathways (map01100)

Enzymes:
20alpha-hydroxysteroid dehydrogenase (EC 1.1.1.149)

Orthologs:
20alpha/3alpha-hydroxysteroid dehydrogenase / dihydrodiol dehydrogenase (AKR1C1, K00212): human AKR1C1
20alpha-hydroxysteroid dehydrogenase (K05295)
